CD33: innate immunity interactions
Curated in InnateDB. Organism: Homo sapiens.

CBLB interacts with CD33 (physical association). pull down, fibroblast, kidney, PMID 18062779
CD33 interacts with CBL (physical association). pull down, fibroblast, kidney, PMID 18062779; affinity chromatography technology, PMID 18062779
CD33 interacts with CD14 (physical association). anti bait coimmunoprecipitation, dendritic cell, peripheral blood mononuclear cell, PMID 25059667
CD33 interacts with PLCG1 (physical association). pull down, promyelocytic leukemia cell line, PMID 17947393
CD33 interacts with PTPN11 (physical association). anti tag coimmunoprecipitation, epithelial cell, embryonic kidney cell line, PMID 17008544; coimmunoprecipitation, megakaryocytic leukemia cell line, PMID 10887109; pull down, monocyte, histiocytic lymphoma cell, PMID 10887109; pull down, myeloblast, promyelocytic leukemia cell line, PMID 17947393; anti tag coimmunoprecipitation, promyelocytic leukemia cell line, PMID 17947393; anti bait coimmunoprecipitation, monocyte, histiocytic lymphoma cell, PMID 10206955; anti bait coimmunoprecipitation, epithelial cell, embryonic kidney cell line, PMID 17008544; affinity chromatography technology, PMID 10206955; anti bait coimmunoprecipitation, PMID 17947393
CD33 interacts with SOCS3 (physical association). pull down, epithelial cell, embryonic kidney cell line, PMID 17008544
CD33 interacts with SYK (physical association). pull down, promyelocytic leukemia cell line, PMID 17947393; anti bait coimmunoprecipitation, mononuclear cell, acute myeloid leukemia cell, PMID 12763134
CRKL interacts with CD33 (physical association). pull down, myeloblast, promyelocytic leukemia cell line, PMID 17947393
LEP physically interacts with CD33 (physical interaction). surface plasmon resonance, PMID 10428856
MUC2 interacts with CD33 (physical association). solid phase assay, monocyte, histiocytic lymphoma cell, PMID 18690650
PTPN6 interacts with CD33 (physical association). coimmunoprecipitation, megakaryocytic leukemia cell line, PMID 10887109; pull down, monocyte, histiocytic lymphoma cell, PMID 10887109; pull down, myeloblast, promyelocytic leukemia cell line, PMID 17947393; anti tag coimmunoprecipitation, promyelocytic leukemia cell line, PMID 17947393; anti bait coimmunoprecipitation, monocyte, histiocytic lymphoma cell, PMID 10206955; affinity chromatography technology, PMID 10206955; anti bait coimmunoprecipitation, PMID 17947393
ZAP70 interacts with CD33 (physical association). anti bait coimmunoprecipitation, mononuclear cell, acute myeloid leukemia cell, PMID 12763134